A lipid-related gene of Macaca mulatta (LIPID MAPS Proteome Database).

Similarity: Belongs to the glutathione peroxidase family.
KEGG pathways: Arachidonic acid metabolism; Glutathione metabolism; Thyroid hormone synthesis
GO function: glutathione peroxidase activity (IEA)
GO process: response to oxidative stress (IEA)
Domains: Glutathione peroxidase; Glutathione peroxidase active site; Glutathione peroxidase conserved site; Thioredoxin-like fold

This is GPX5, glutathione peroxidase 5 (epididymal androgen-related protein) (Macaca mulatta).